Organism: Acidovorax sp. (strain JS42)

Member: Glycerol-3-phosphate dehydrogenase [NAD(P)+], gene gpsA (Ajs_3501), UniProt A1WBI9, EC 1.1.1.94
  dihydroxyacetone phosphate + NADH + H(+) => sn-glycerol 3-phosphate + NAD(+) [RHEA:11092]
  dihydroxyacetone phosphate + NADPH + H(+) => sn-glycerol 3-phosphate + NADP(+) [RHEA:11096]
  Location: Cytoplasm
  Function: Catalyzes the reduction of the glycolytic intermediate dihydroxyacetone phosphate (DHAP) to sn-glycerol 3-phosphate (G3P), the key precursor for phospholipid synthesis.
  Evidence for the pathway: by sequence model

Pathway: glycerophospholipid metabolism (membrane lipid metabolism) in Acidovorax sp. (strain JS42).
